EC 3.7.1.20: 3-fumarylpyruvate hydrolase

Reaction catalysed:
- 3-fumarylpyruvate + H2O = fumarate + pyruvate + H(+)
Comments:
- The enzyme is involved in bacterial degradation of 5-substituted salicylates, including gentisate (5-hydroxysalicylate), 5-nitrosalicylate and 5-halosalicylates.
Class: Hydrolases (EC 3.-.-.-) > Acting on carbon-carbon bonds (EC 3.7.-.-) > In ketonic substances (EC 3.7.1.-)
Rhea reactions: 3-fumarylpyruvate + H2O = fumarate + pyruvate + H(+) (RHEA:26168)
Cofactors recorded on its proteins: Mg(2+) (1), Mn(2+) (1)
Pathways recorded on its proteins:
- Aromatic compound metabolism; naphthalene degradation (1)

Swiss-Prot proteins (1 in 1 organisms):
- Ralstonia sp: nagK (O86042)
